“Metalloestrogenic” effects of cadmium downstream of G protein-coupled estrogen receptor and mitogen-activated protein kinase pathways in human uterine fibroid cells
“Metalloestrogenic” effects of cadmium downstream of G protein-coupled estrogen receptor and mitogen-activated protein kinase pathways in human uterine fibroid cells. Linda Yu, et al. Arch Toxicol. 2021;95(6):1995-2006. PMC8166678, F7

Proposed nongenomic signaling pathways involved in Cd-exposed ht-UtLM cells. Cd-induced proliferative effects observed in ht-UtLM cells have been shown to occur through the membrane/cytosolic GPER receptor via activation of the nongenomic GPER/EGFR/MAPK signaling pathway. Cd concurrently increases the expression of FOXM1 and Cyclin D1 downstream of MAPK44/42, which in turn upregulates the kinase Aurora B, leading to Histone H3 phosphorylation at the serine 10 site, and resulting in human uterine leiomyoma cell proliferation

Text mining of the figure suggests these Homo sapiens genes: CDK6, CDK4, CCND1, FOXM1, HBEGF, EGFR
